Ligand: topiramate
Type: synthetic organic, approved drug

Targets:
- carbonic anhydrase 1 [CA1] (inhibitor, inhibition; pKi 6.6; human; PMID 15686894)
- carbonic anhydrase 12 [CA12] (inhibitor, inhibition; pKi 8.4; human; PMID 15686894)
- carbonic anhydrase 4 [CA4] (inhibitor, inhibition; pKi 7.4; human; PMID 16039848)
- carbonic anhydrase 7 [CA7] (inhibitor, inhibition; pKi 9.1; human; PMID 23965175)